ModelSEED biochemistry: EC 1.9.98

1 reactions.

rxn19937 | iron-cytochrome c reductase | Fe+3 + Cytochromes-C-Reduced <=> Fe+2 + Cytochromes-C-Oxidized | EC 1.9.98.1, 1.9.99.1; MetaCyc IRON--CYTOCHROME-C-REDUCTASE-RXN; also called ferrocytochrome-c:Fe3+ oxidoreductase; iron-cytochrome-c reductase